# HrcA regulon

Organism: Paracoccus denitrificans PD1222
Source: RegPrecise 3
Regulator type: Transcription factor
Regulation mode: repressor
Size: 1 genes in 1 operons
Method: comparative genomics reconstruction; positions are relative to the first gene's start codon

Regulated operons:
- groL. Site: TTGGCACTCACCCGAGCCGAGTGCCAA at -396 (score 7.2). Genes: groL (Pden_3654): Heat shock protein 60 family chaperone GroEL.

Biological process: Heat shock response
Effector: Heat shock
Regulator family: HrcA
Regulator locus tag: Pden_0009
Regulog: HrcA - Rhodobacterales
